Organism: Blochmanniella floridana

Sub-pathway: L-serine from 3-phospho-D-glycerate
Step 2 of 3: Phosphoserine aminotransferase, gene serC (Bfl383), UniProt Q7VR40, EC 2.6.1.52
  O-phospho-L-serine + 2-oxoglutarate = 3-phosphooxypyruvate + L-glutamate [RHEA:14329]
  4-(phosphooxy)-L-threonine + 2-oxoglutarate = (R)-3-hydroxy-2-oxo-4-phosphooxybutanoate + L-glutamate [RHEA:16573]
  Cofactors: pyridoxal 5'-phosphate
  Location: Cytoplasm
  Evidence for the pathway: by sequence model

Pathway: L-serine biosynthesis (amino-acid biosynthesis) in Blochmanniella floridana.
